Reaction: H2O + NMA-Glu-Phe-Gln-Met-Gln-Gly-Gln-Val-Lys(DNP)-D-Arg-D-Arg <-> Gly-Gln-Val-Lys(DNP)-D-Arg-D-Arg + NMA-Glu-Phe-Gln-Met-Gln (SABIO-RK)

Norwalk virus: calicivirin (EC 3.4.22.66), ORF1 (Q9DU47). Source: Saturation mutagenesis reveals that GLU54 of norovirus 3C-like protease is not essential for the proteolytic activity (PMID 18838436).
  - H2O + NMA-Glu-Phe-Gln-Met-Gln-Gly-Gln-Val-Lys(DNP)-D-Arg-D-Arg => NMA-Glu-Phe-Gln-Met-Gln + Gly-Gln-Val-Lys(DNP)-D-Arg-D-Arg; recombinant; pH 8, 37 °C; concentration(NMA-Glu-Phe-Gln-Met-Gln-Gly-Gln-Val-Lys(DNP)-D-Arg-D-Arg) 5e-06 to 7e-05 M, kcat 0.63 ± 0.4 s^-1, Km(NMA-Glu-Phe-Gln-Met-Gln-Gly-Gln-Val-Lys(DNP)-D-Arg-D-Arg) 0.00053 ± 0.00037 M, concentration(unknown compound) 2e-06 M, kcat/Km(NMA-Glu-Phe-Gln-Met-Gln-Gly-Gln-Val-Lys(DNP)-D-Arg-D-Arg) 1190 M^-1 s^-1
  - NMA-Glu-Phe-Gln-Met-Gln-Gly-Gln-Val-Lys(DNP)-D-Arg-D-Arg + H2O => NMA-Glu-Phe-Gln-Met-Gln + Gly-Gln-Val-Lys(DNP)-D-Arg-D-Arg
  - H2O + NMA-Glu-Phe-Gln-Met-Gln-Gly-Gln-Val-Lys(DNP)-D-Arg-D-Arg => Gly-Gln-Val-Lys(DNP)-D-Arg-D-Arg + NMA-Glu-Phe-Gln-Met-Gln
  - NMA-Glu-Phe-Gln-Met-Gln-Gly-Gln-Val-Lys(DNP)-D-Arg-D-Arg + H2O => Gly-Gln-Val-Lys(DNP)-D-Arg-D-Arg + NMA-Glu-Phe-Gln-Met-Gln
  - H2O + NMA-Glu-Phe-Gln-Met-Gln-Gly-Gln-Val-Lys(DNP)-D-Arg-D-Arg => NMA-Glu-Phe-Gln-Met-Gln + Gly-Gln-Val-Lys(DNP)-D-Arg-D-Arg